# VCP-VCPIP1 AAA ATPase complex
Organism: Homo sapiens
Complex Portal accession: CPX-8132

A type II AAA ATPase that is involved in the dislocation/extraction step of its substrate proteins from cellular structures or multiprotein complexes into the cytosol where they are largely degraded by the proteasome. Appears to play a role in the reassembly of Golgi stacks after mitosis and the formation of the transitional endoplasmic reticulum.The VCP-NSFL1C AAA ATPase complex (CPX-262) requires the deubiquitylase activity of CCPIP1 for postmitotic Golgi cisternae regrowth and Golgi structure maintenance in interphase. Formation of this complex appears to cause the dissociation of the VCP-NSFL complex.

Properties: VCP has two AAA domains, D1 and D2 that form two stacked hexameric rings with a central channel. Substrate proteins are unfolded, or stripped from partners or membranes, by inserting them into the D1 pore and threading them through the central channel followed by ejection from the D2 pore. The active hexamer is in a stair-case configuration that enables threading to be driven by a hand-over-hand mechanism in which ATP hydrolysis in the subunit at the bottom of the VCP spiral triggers the detachment of this subunit from the spiral and induces its reattachment to the substrate peptide at the top.

Gene Ontology: ATPase complex (GO:1904949); ATP hydrolysis activity (GO:0016887); protein unfolding (GO:0043335); ubiquitin binding (GO:0043130)

Components:
- VCP (Transitional endoplasmic reticulum ATPase, UniProt P55072), 6 copies
- VCPIP1 (Deubiquitinating protein VCPIP1, UniProt Q96JH7)

EC: 3.6.4.6, 3.4.19.12
Rhea reactions: RHEA:13065
Evidence: biological system reconstruction evidence based on inference from background scientific knowledge used in manual assertion (ECO:0005547)
References: PMID 19818707, PMID 36825201, PMID 28819009, PMID 24163436, PMID 2173386